acetovanillone
organism not stated, Comparative Toxicogenomics Database, MeSH C056165

Acetovanillone results in decreased activity of protein:
- RAC1 (PMID 19632255)

Interactions in context:
- acetovanillone inhibits the reaction [AGT protein modified form results in increased chemical synthesis of Reactive Oxygen Species] (PMID 16894058)
- acetovanillone inhibits the reaction [EDN1 protein results in increased abundance of Superoxides] (PMID 12600921)
- acetovanillone inhibits the reaction [IL1B protein affects the localization of NCF2 protein] (PMID 19375465)
- acetovanillone inhibits the reaction [IL1B protein results in increased expression of MAPK1 protein modified form] (PMID 19375465)
- acetovanillone inhibits the reaction [IL1B protein results in increased expression of PLA2G2A mRNA] (PMID 19375465)
- acetovanillone inhibits the reaction [NCF1 protein binds to NCF2 protein] (PMID 22431579)

Effects on cell and tissue processes:
- acetovanillone affects negative regulation of NAD(P)H oxidase activity (PMID 23422569, 23731528)
